Pathway: coenzyme A biosynthesis
Organism: Bordetella parapertussis (strain 12822 / ATCC BAA-587 / NCTC 13253)

Class: Cofactor biosynthesis

Sub-pathway: CoA from (R)-pantothenate
Step 4 of 5: Phosphopantetheine adenylyltransferase, gene coaD (BPP0847), UniProt Q7W154, EC 2.7.7.3
  (R)-4'-phosphopantetheine + ATP + H(+) = 3'-dephospho-CoA + diphosphate [RHEA:19801]
  Cofactors: Mg(2+)
  Location: Cytoplasm
  Evidence for the pathway: by sequence model
Step 5 of 5: Dephospho-CoA kinase, gene coaE (BPP3961), UniProt Q7W3R8, EC 2.7.1.24
  3'-dephospho-CoA + ATP = ADP + CoA + H(+) [RHEA:18245]
  Location: Cytoplasm
  Function: Catalyzes the phosphorylation of the 3'-hydroxyl group of dephosphocoenzyme A to form coenzyme A.
  Evidence for the pathway: by sequence model
